Ortholog: beta-1,3-galactosyltransferase 1
KEGG ortholog K07819
Symbol: B3GALT1
EC: 2.4.1.86

[Reactions catalysed]
* UDP-D-galactose + Lc3Cer <=> UDP + Lc4Cer (R06006)

[Pathways]
* Glycosphingolipid biosynthesis - lacto and neolacto series (map00601)
* Metabolic pathways (map01100)

[Modules]
* Glycosphingolipid biosynthesis, lacto-series, LacCer => Lc4Cer (M00070)

[Functional classification]
* KEGG Orthology (KO) > Brite Hierarchies > Protein families: metabolism > Glycosyltransferases
* Enzymes > 2. Transferases > 2.4  Glycosyltransferases > 2.4.1  Hexosyltransferases > 2.4.1.86  N-acetyl-beta-D-glucosaminide beta-(1,3)-galactosyltransferase
* Glycosyltransferases > Glycan extension > Type 1 chain
* Glycosyltransferase reactions [br08203.html] > Galactosyltransferase reactions

[Genes in model organisms]
* Homo sapiens (human): B3GALT1
* Mus musculus (house mouse): B3galt1
* Drosophila melanogaster (fruit fly): CG30037
* Rattus norvegicus (rat): B3galt1
* Danio rerio (zebrafish): b3galt1a, b3galt1b

[Cross-references]
* GO: 0008499
* CAZy: GT31

[References]
* Amado M et al. A family of human beta3-galactosyltransferases. Characterization of four members of a UDP-galactose:beta-N-acetyl-glucosamine/beta-nacetyl-galactosamine beta-1,3-galactosyltransferase family. J Biol Chem 273:12770-8 (1998) PMID:9582303
